ZNF160: pathway-derived functional interactions
Reactome functional interaction network. Organism: Homo sapiens.

- ZNF160 is acted on by [expression control] ELF1.